Organism: Treponema denticola (strain ATCC 35405 / DSM 14222 / CIP 103919 / JCM 8153 / KCTC 15104)

Sub-pathway: D-ribose 5-phosphate from D-ribulose 5-phosphate (non-oxidative stage)
Step 1 of 1: Ribose-5-phosphate isomerase A, gene rpiA (TDE_1641), UniProt Q73M68, EC 5.3.1.6
  aldehydo-D-ribose 5-phosphate = D-ribulose 5-phosphate [RHEA:14657]
  Evidence for the pathway: by sequence model

Pathway: pentose phosphate pathway (carbohydrate degradation) in Treponema denticola (strain ATCC 35405 / DSM 14222 / CIP 103919 / JCM 8153 / KCTC 15104).
